iCHOv1: EXCHANGE (part 2 of 2)
Organism: Cricetulus griseus
178 reactions and 3 genes.

89. Production of 3-hydroxyhexadecanoylcarnitinec (C16OHc)
   3-hydroxyhexadecanoylcoa + L-Carnitine <=> 3-hydroxyhexadecanoylcarnitine + CoA  (cytosol)
   MetaNetX MNXR96392

90. Transport of 3-hydroxyhexadecanoyl carnitine into extra cellular space (HEXDCRNe)
   3-hydroxyhexadecanoylcarnitine [cytosol] => 3-hydroxyhexadecanoylcarnitine [extracellular space]
   MetaNetX MNXR100618

91. Transport of L-Histidine by hPT3 or hPT4 peptide transporters. (HIShPTtc)
   H+ [lysosome] + L-Histidine [lysosome] => H+ [cytosol] + L-Histidine [cytosol]
   Rhea 37049, 37050; MetaNetX MNXR100645

92. Homoserine deaminase (HSDA), EC 4.4.1.1
   L-Homoserine => 2-Oxobutanoate + Ammonium  (cytosol)
   Rhea 24923, 24926; MetaNetX MNXR100733

93. Transport of (S)-3-Hydroxytetradecanoyl-CoA from mitochondria into the cytosol (HTDCACBP)
   (S)-3-Hydroxytetradecanoyl-CoA [mitochondria] <=> (S)-3-Hydroxytetradecanoyl-CoA [cytosol]
   MetaNetX MNXR100743

94. Production of 3-hydroxytetradecanoylcarnitine (C14OHc)
   (S)-3-Hydroxytetradecanoyl-CoA + L-Carnitine <=> 3-hydroxy-tetradecanoyl carnitine + CoA  (cytosol)
   MetaNetX MNXR96382

95. Transport of 3-hydroxy-tetradecanoyl carnitine into extra cellular space (HTDCRNe)
   3-hydroxy-tetradecanoyl carnitine [cytosol] => 3-hydroxy-tetradecanoyl carnitine [extracellular space]
   MetaNetX MNXR100744

96. Transport of 5-HPETE into the enterocytes (HPETFABP1tc)
   2 5-Hydroperoxy-6-trans-8,11,14-cis-eicosatetraenoate [cytosol] <=> 2 5-Hydroperoxy-6-trans-8,11,14-cis-eicosatetraenoate [endoplasmic reticulum]
   MetaNetX MNXR100689

97. Transport of L-Isoleucine into the intestinal cells by ATB0 transporter (ILEATB0tc)
   Chloride [extracellular space] + L-Isoleucine [extracellular space] + 2 Sodium [extracellular space] => Chloride [cytosol] + L-Isoleucine [cytosol] + 2 Sodium [cytosol]
   MetaNetX MNXR100815

98. Transport of Glycyl-glycine by the apical PEPT1 amino acid transporters across the brush border cells of the enterocytes of the intestine and renal cells (GLYGLYPEPT1tc)
   Glycylglycine [extracellular space] => Glycylglycine [cytosol]
   MetaNetX MNXR100346

99. Hydrolysis of glycylycine for uptake (GLYGLYCNc)
   Glycylglycine + H2O => 2 Glycine  (cytosol)
   MetaNetX MNXR100345

100. Transport of Glycine into the cell coupled with co-transport with Sodium and counter transport with proton by SNAT5 transporter. (GLYSNAT5tc)
   Glycine [extracellular space] + H+ [cytosol] + Sodium [extracellular space] <=> Glycine [cytosol] + H+ [extracellular space] + Sodium [cytosol]
   MetaNetX MNXR100363

101. Aminopeptidase (pro-gly) (AMPTASEPG)
   H2O + L-Prolinylglycine <=> Glycine + L-Proline  (cytosol)
   Rhea 28802, 28799; MetaNetX MNXR95829

102. Transport of Glycylleucine by the apical PEPT1 amino acid transporters across the brush border cells of the enterocytes of the intestine and renal cells (GLYLEUPEPT1tc)
   Glycylleucine [extracellular space] + H+ [extracellular space] => Glycylleucine [cytosol] + H+ [cytosol]
   MetaNetX MNXR100350

103. Hydrolysis of Glycylleucine in the small intestine for cellular uptake (GLYLEUHYDROc), EC 3.4.11.2
   Glycylleucine + H2O => Glycine + L-Leucine  (cytosol)
   MetaNetX MNXR100349

104. Transport of Isovaleryl-CoA from mitochondria into cytosol (IVCOAACBP)
   Isovaleryl-CoA [mitochondria] => Isovaleryl-CoA [cytosol]
   MetaNetX MNXR100894

105. Production of isovalerylcarnitine (C50CPT1)
   L-Carnitine + Isovaleryl-CoA <=> CoA + Isovaleryl carnitine  (cytosol)
   Rhea 44985, 44984; MetaNetX MNXR96421

106. Transport of isovaleryl carnitine into the extra cellular space (IVCRNe)
   Isovaleryl carnitine [cytosol] => Isovaleryl carnitine [extracellular space]
   MetaNetX MNXR100895

107. Transport of lignocericyl coenzyme A from cytosol to peroxisome. (LGNCCOAtcx)
   ATP [cytosol] + H2O [cytosol] + Lignocericyl coenzyme A [cytosol] => ADP [cytosol] + H+ [cytosol] + Lignocericyl coenzyme A [peroxisome/glyoxysome] + Phosphate [cytosol]
   MetaNetX MNXR101061

108. Transport of Glycylphenylalanine by the apical PEPT1 amino acid transporters across the brush border cells of the enterocytes of the intestine and renal cells (GLYPHEPEPT1tc)
   Glycylphenylalanine [extracellular space] + H+ [extracellular space] => Glycylphenylalanine [cytosol] + H+ [cytosol]
   MetaNetX MNXR143146

109. Uptake of linoleic acid by the enterocytes (LINOFATPtc)
   ATP [cytosol] + CoA [cytosol] + Linoleic acid (all cis C18:2) n-6 [extracellular space] => AMP [cytosol] + Linoleic coenzyme A [cytosol] + Diphosphate [cytosol]
   MetaNetX MNXR101075

110. Transport of Glycylproline by the apical PEPT1 amino acid transporters across the brush border cells of the enterocytes of the intestine and renal cells (GLYPROPEPT1tc)
   Glycylproline [extracellular space] + H+ [extracellular space] => Glycylproline [cytosol] + H+ [cytosol]
   MetaNetX MNXR100359

111. Hydrolysis of Prolylglycine in the small intestine for cellular uptake (GLYPROPRO1c), EC 3.4.13.18
   Glycylproline + H2O => Glycine + L-Proline  (cytosol)
   Rhea 36459, 36460; MetaNetX MNXR100360

112. Transport of Glycylsarcosine by the apical PEPT1 amino acid transporters across the brush border cells of the enterocytes of the intestine, renal cells and brain. (GLYSARPEPT1tc)
   Glycylsarcosine [extracellular space] + H+ [extracellular space] => Glycylsarcosine [cytosol] + H+ [cytosol]
   MetaNetX MNXR100362

113. Hydrolysis of glycylsarcosine for uptake (GLYSARCNc)
   Glycylsarcosine + H2O => Glycine + Sarcosine  (cytosol)
   MetaNetX MNXR100361

114. Transport of Leucylglycine by the apical PEPT1 amino acid transporters across the brush border cells of the enterocytes of the intestine and renal cells (LEUGLYPEPT1tc)
   H+ [extracellular space] + Leucylglycine [extracellular space] => H+ [cytosol] + Leucylglycine [cytosol]
   MetaNetX MNXR101043

115. Transport of Leucylleucine by the apical PEPT1 amino acid transporters across the brush border cells of the enterocytes of the intestine and renal cells (LEULEUPEPT1tc)
   H+ [extracellular space] + Leucylleucine [extracellular space] => H+ [cytosol] + Leucylleucine [cytosol]
   MetaNetX MNXR101051

116. Transport of L-Lysine into the intestinal cells by ATB0 transporter (LYSATB0tc)
   Chloride [extracellular space] + L-Lysine [extracellular space] + 2 Sodium [extracellular space] => Chloride [cytosol] + L-Lysine [cytosol] + 2 Sodium [cytosol]
   MetaNetX MNXR101255

117. Malonyl-CoA Decarboxylase cytoplasmic (MCD), EC 4.1.1.9
   H+ + Malonyl CoA => Acetyl-CoA + CO2  (cytosol)
   Genes: Mlycd
   Rhea 18781, 18782; KEGG R00233; MetaNetX MNXR101412

118. Transport of L-Methionine into the intestinal cells by ATB0 transporter (METATB0tc)
   Chloride [extracellular space] + L-Methionine [extracellular space] + 2 Sodium [extracellular space] => Chloride [cytosol] + L-Methionine [cytosol] + 2 Sodium [cytosol]
   MetaNetX MNXR101471

119. Nicotinic acid transport (NACt)
   Nicotinate [extracellular space] <=> Nicotinate [cytosol]
   MetaNetX MNXR101808

120. Transport of Nicotinate (NACHORCTL3le)
   H+ [extracellular space] + Nicotinate [extracellular space] => H+ [cytosol] + Nicotinate [cytosol]
   MetaNetX MNXR101858

121. Nicotinamide acid uptake (NCAMUP)
   Nicotinamide [extracellular space] <=> Nicotinamide [cytosol]
   MetaNetX MNXR101918

122. Transport of nervonylcoa into peroxisomes (NRVNCCOAtxc)
   ATP [cytosol] + H2O [cytosol] + Nervonyl coenzyme A [cytosol] => ADP [cytosol] + H+ [cytosol] + Nervonyl coenzyme A [peroxisome/glyoxysome] + Phosphate [cytosol]
   MetaNetX MNXR102021

123. Uptake of octadecanoate (n-C18:0) by the enterocytes (OCDCAFATPc), EC 6.2.1.3
   ATP [cytosol] + CoA [cytosol] + Octadecanoate (n-C18:0) [extracellular space] => AMP [cytosol] + Diphosphate [cytosol] + Stearoyl-CoA (n-C18:0CoA) [cytosol]
   MetaNetX MNXR102141

124. Transport of Stearoyl-CoA from cytosol to peroxisomes (STCOATxc)
   ATP [cytosol] + H2O [cytosol] + Stearoyl-CoA (n-C18:0CoA) [cytosol] => ADP [cytosol] + H+ [cytosol] + Phosphate [cytosol] + Stearoyl-CoA (n-C18:0CoA) [peroxisome/glyoxysome]
   MetaNetX MNXR104597

125. Transport of octadecenoyl coA into the enterocytes (OCDEAFABP1tc)
   2 Octadecenoate (n-C18:1) [cytosol] <=> 2 Octadecenoate (n-C18:1) [endoplasmic reticulum]
   MetaNetX MNXR102145

126. Uptake of vaccenic acid by cells (OCT11EFATP)
   ATP [cytosol] + CoA [cytosol] + Vaccenic acid [extracellular space] => AMP [cytosol] + Diphosphate [cytosol] + Vaccenyl coenzyme A [cytosol]
   MetaNetX MNXR102151

127. Uptake of octadecenoate by the enterocytes (OLEICFATPtc)
   ATP [cytosol] + CoA [cytosol] + Octadecenoate (n-C18:1) [extracellular space] => AMP [cytosol] + Octadecenoyl-CoA (n-C18:1CoA) [cytosol] + Diphosphate [cytosol]
   MetaNetX MNXR102175

128. Uptake of Hexadecanoate by the enterocytes (PALFATPtc), EC 6.2.1.3
   ATP [cytosol] + CoA [cytosol] + Hexadecanoate (n-C16:0) [extracellular space] => AMP [cytosol] + Palmitoyl-CoA (n-C16:0CoA) [cytosol] + Diphosphate [cytosol]
   MetaNetX MNXR102341

129. Fatty acyl-CoA peroxisomal transport via ABC system (16:0) (FA160COAabcp_1)
   ATP [cytosol] + H2O [cytosol] + Palmitoyl-CoA (n-C16:0CoA) [cytosol] => ADP [cytosol] + H+ [cytosol] + Phosphate [cytosol] + Palmitoyl-CoA (n-C16:0CoA) [peroxisome/glyoxysome]
   MetaNetX MNXR99100

130. Transport of palmitoyl coA into the enterocytes (PMTCOAFABP1tc)
   Palmitoyl-CoA (n-C16:0CoA) [cytosol] <=> Palmitoyl-CoA (n-C16:0CoA) [endoplasmic reticulum]
   MetaNetX MNXR103046

131. PCHOLHSTDe
   Phosphatidylcholine [cytosol] => Phosphatidylcholine [extracellular space]
   MetaNetX MNXR102406

132. Phosphoenol pyruvate phosphatase (PGAM1_PhosHydro), EC 3.1.3.60
   H2O + Phosphoenolpyruvate => Phosphate + Pyruvate  (cytosol)
   Rhea 19999, 19998; KEGG R00208; MetaNetX MNXR102525

133. Binding of pectins with deoxycholic acid in the intestinal lumen, reducing serum cholsterol levels. (PECDCHe)
   Deoxycholate + H+ + Pectins => Pectin-deoxycholic acid complex  (extracellular space)
   MetaNetX MNXR102463

134. Binding of pectins with glycocholate in the intestinal lumen, reducing serum cholsterol levels. (PECGCHLe)
   Glycocholate + H+ + Pectins => Pectin-glycocholate complex  (extracellular space)
   MetaNetX MNXR102464

135. Binding of pectins with taurocholate in the intestinal lumen, reducing serum cholsterol levels. (PECTCHLe)
   H+ + Pectins + Taurocholic acid => Pectin-taurocholic acid complex  (extracellular space)
   MetaNetX MNXR102466

136. Transport of L-Phenylalanine into the intestinal cells by ATB0 transporter (PHEATB0tc)
   Chloride [extracellular space] + 2 Sodium [extracellular space] + L-Phenylalanine [extracellular space] => Chloride [cytosol] + 2 Sodium [cytosol] + L-Phenylalanine [cytosol]
   MetaNetX MNXR102623

137. Binding of psyllium with glycocholate in the intestinal lumen, reducing serum cholsterol levels. (PSYGCHe)
   Glycocholate + Psyllium => Psillium-glycocholic acid complex  (extracellular space)
   MetaNetX MNXR103312

138. Binding of psyllium with taurocholate in the intestinal lumen, reducing serum cholsterol levels. (PSYTCHe)
   Psyllium + Taurocholic acid => Psyllium-taurocholic acid complex  (extracellular space)
   MetaNetX MNXR103313

139. Binding of psyllium with taurodeoxycholate in the intestinal lumen, reducing serum cholsterol levels. (PSYTDECHe)
   Psyllium + Taurodeoxycholate => Psyllium-taurodeoxycholic acid complex  (extracellular space)
   MetaNetX MNXR103314

140. Transport of pristanoylcoa from cytosol to peroxisomes. (PRISTCOAtcx)
   ATP [cytosol] + H2O [cytosol] + Pristanoyl-CoA; 2,6,10,14-tetramethylpentadecanoyl-CoA [cytosol] => ADP [cytosol] + H+ [cytosol] + Phosphate [cytosol] + Pristanoyl-CoA; 2,6,10,14-tetramethylpentadecanoyl-CoA [peroxisome/glyoxysome]
   MetaNetX MNXR103183

141. Transport of Prolylglycine by the apical PEPT1 amino acid transporters across the brush border cells of the enterocytes of the intestine and renal cells (PROGLYPEPT1tc)
   H+ [extracellular space] + L-Prolinylglycine [extracellular space] => H+ [cytosol] + L-Prolinylglycine [cytosol]
   MetaNetX MNXR103189

142. Transport of L-Proline by the apical IMINO amino acid transporters in kidney and intestine (PROIMINOtc)
   Chloride [extracellular space] + 2 Sodium [extracellular space] + L-Proline [extracellular space] => Chloride [cytosol] + 2 Sodium [cytosol] + L-Proline [cytosol]
   MetaNetX MNXR103192

143. Phosphate mitochondrial transport via proton symport (PIt2m_2)
   2 H+ [cytosol] + Phosphate [cytosol] => 2 H+ [mitochondria] + Phosphate [mitochondria]
   MetaNetX MNXR102873

144. Riboflavin transport out (ATP dependent) (RIBFLVt3o)
   ATP [cytosol] + H2O [cytosol] + Riboflavin [cytosol] => ADP [cytosol] + H+ [cytosol] + Phosphate [cytosol] + Riboflavin [extracellular space]
   MetaNetX MNXR104032

145. Uptake of Rtotal2 by enterocytes (RTOTAL2FATPc)
   R total 2 position [extracellular space] + ATP [cytosol] + CoA [cytosol] => Rtotal2coa c [cytosol] + AMP [cytosol] + Diphosphate [cytosol]
   MetaNetX MNXR138814

146. Uptake of Rtotal3 by enterocytes (RTOTAL3FATPc)
   R total 3 position [extracellular space] + ATP [cytosol] + CoA [cytosol] => Rtotal3coa c [cytosol] + AMP [cytosol] + Diphosphate [cytosol]
   MetaNetX MNXR138814

147. Uptake of Rtotal by enterocytes (RTOTALFATPc)
   Rtotal c [extracellular space] + ATP [cytosol] + CoA [cytosol] => Rtotalcoa c [cytosol] + AMP [cytosol] + Diphosphate [cytosol]
   MetaNetX MNXR138814

148. Rtotalcoatx
   Rtotalcoa c [cytosol] <=> Rtotalcoa c [peroxisome/glyoxysome]
   MetaNetX MNXR138819

149. Thioesterification of suberyl coa for release into cytosol (SBCOAACOTx)
   H2O + Suberyl-CoA; octadioyl-CoA => CoA + H+ + Suberic acid  (peroxisome/glyoxysome)
   MetaNetX MNXR104277

150. Transport of suberic acid into cytosol (diffusion) (SUBEACTD)
   Suberic acid [peroxisome/glyoxysome] <=> Suberic acid [cytosol]
   MetaNetX MNXR104609

151. Activation of suberic acid for formation of suberyl carnitine (SUBERICACT)
   ATP + CoA + Suberic acid => AMP + Diphosphate + Suberyl-CoA; octadioyl-CoA  (cytosol)
   MetaNetX MNXR104610

152. Production of suberylcarnitine (C8DCc)
   L-Carnitine + Suberyl-CoA; octadioyl-CoA <=> Suberyl carnitine; octanedioyl carnitine + CoA  (cytosol)
   MetaNetX MNXR96430

153. Transport of suberyl carnitine into the extra cellular space (C8DCe)
   Suberyl carnitine; octanedioyl carnitine [cytosol] => Suberyl carnitine; octanedioyl carnitine [extracellular space]
   MetaNetX MNXR96431

154. Transport of suberyl carnitine into cytosol (SUBERCACT)
   Suberyl carnitine; octanedioyl carnitine [peroxisome/glyoxysome] <=> Suberyl carnitine; octanedioyl carnitine [cytosol]
   MetaNetX MNXR96431

155. Transport of phytanoylcoa from cytosol to peroxisomes. (SCP21cx)
   ATP [cytosol] + H2O [cytosol] + Phytanoyl-CoA(4-) [cytosol] => ADP [cytosol] + H+ [cytosol] + Phytanoyl-CoA(4-) [peroxisome/glyoxysome] + Phosphate [cytosol]
   MetaNetX MNXR104292

156. Production of sebacoyl carnitine (SEBCOACROT)
   L-Carnitine + Sebacoyl Coenzyme A <=> Sebacoyl carnitine; decanedioyl carnitin + CoA  (peroxisome/glyoxysome)
   MetaNetX MNXR96375

157. Thioesterification of sebacoylcoa for release into cytosol (SEBCOAPET)
   H2O + Sebacoyl Coenzyme A => CoA + H+ + Sebacicacid  (peroxisome/glyoxysome)
   MetaNetX MNXR104307

158. Transport of L-Serine into the intestinal cells by ATB0 transporter (SERATB0tc)
   Chloride [extracellular space] + 2 Sodium [extracellular space] + L-Serine [extracellular space] => Chloride [cytosol] + 2 Sodium [cytosol] + L-Serine [cytosol]
   MetaNetX MNXR104333

159. Transport of stearidonylcoa into peroxisomes. (STRDNCCOAtxc)
   ATP [cytosol] + H2O [cytosol] + Stearidonyl coenzyme A [cytosol] => ADP [cytosol] + H+ [cytosol] + Phosphate [cytosol] + Stearidonyl coenzyme A [peroxisome/glyoxysome]
   MetaNetX MNXR104601

160. Production of suberyl carnitine (SUBERCROT)
   L-Carnitine + Suberyl-CoA; octadioyl-CoA <=> Suberyl carnitine; octanedioyl carnitine + CoA  (peroxisome/glyoxysome)
   MetaNetX MNXR96430

161. Production of succinyl carnitine (SUCCCROT)
   L-Carnitine + Succinyl-CoA <=> Succinyl carnitine + CoA  (peroxisome/glyoxysome)
   MetaNetX MNXR104616

162. Transport of succinyl carnitine into cytosol (C4DCCACT)
   Succinyl carnitine [peroxisome/glyoxysome] <=> Succinyl carnitine [cytosol]
   MetaNetX MNXR96416

163. Transport of succinyl carnitine into the extra cellular space (C4DCe)
   Succinyl carnitine [cytosol] => Succinyl carnitine [extracellular space]
   MetaNetX MNXR96416

164. Thioesterification of succinyl coa for release into cytosol (SUCCOAPET), EC 3.1.2.3
   H2O + Succinyl-CoA => CoA + H+ + Succinate  (peroxisome/glyoxysome)
   Rhea 11519, 11518; KEGG R00407; MetaNetX MNXR104617

165. Transport of myristoyl carnitine into extra cellular space (TDCRNe)
   Tetradecanoyl carnitine [cytosol] => Tetradecanoyl carnitine [extracellular space]
   MetaNetX MNXR138848

166. Transport of taurine into the intestinal cells by PAT1 (TAUPAT1c)
   H+ [extracellular space] + Taurine [extracellular space] => H+ [cytosol] + Taurine [cytosol]
   MetaNetX MNXR104731

167. Thiamine exit from the neterocytes (THMATPe)
   ATP [cytosol] + H2O [cytosol] + Thiamin [cytosol] => ADP [cytosol] + H+ [cytosol] + Phosphate [cytosol] + Thiamin [extracellular space]
   MetaNetX MNXR138859

168. Transport of L-Threonine into the intestinal cells by ATB0 transporter (THRATB0tc)
   Chloride [extracellular space] + 2 Sodium [extracellular space] + L-Threonine [extracellular space] => Chloride [cytosol] + 2 Sodium [cytosol] + L-Threonine [cytosol]
   MetaNetX MNXR104837

169. L-threonine dehydrogenase (THRD), EC 1.1.1.103
   NAD+ + L-Threonine => L-2-Amino-3-oxobutanoate + H+ + NADH  (cytosol)
   Rhea 13161, 13164; KEGG R01465; MetaNetX MNXR103402

170. 2AOBUTtm
   L-2-Amino-3-oxobutanoate [cytosol] <=> L-2-Amino-3-oxobutanoate [mitochondria]
   MetaNetX MNXR94781

171. Transport of L-Valine into the intestinal cells by ATB0 transporter (VALATB0tc)
   Chloride [extracellular space] + 2 Sodium [extracellular space] + L-Valine [extracellular space] => Chloride [cytosol] + 2 Sodium [cytosol] + L-Valine [cytosol]
   MetaNetX MNXR105182

172. Efflux of alpha-Tocopherol into the lyphatics in chylomicrons (VITEtl)
   ATP [cytosol] + Alpha-Tocopherol [cytosol] + H2O [cytosol] => ADP [cytosol] + Alpha-Tocopherol [extracellular space] + H+ [cytosol] + Phosphate [cytosol]
   MetaNetX MNXR105204

173. Transport of vit K into lymph (VITKtl)
   Phylloquinone [cytosol] => Phylloquinone [extracellular space]
   MetaNetX MNXR105205

174. Oxidized glutathione irreversible uniport (GTHOXti)
   Oxidized glutathione [extracellular space] <=> Oxidized glutathione [cytosol]
   MetaNetX MNXR100443

175. Peplys synthesis (peplys_synthesis)
   L-Lysine => Peptidyl-L-lysine  (nucleus)
   MetaNetX MNXR105298

176. Transport of L-Tryptophan into the intestinal cells by ATB0 transporter (TRPATB0tc)
   Chloride [extracellular space] + 2 Sodium [extracellular space] + L-Tryptophan [extracellular space] => Chloride [cytosol] + 2 Sodium [cytosol] + L-Tryptophan [cytosol]
   MetaNetX MNXR104942

177. Uptake of uptake of Hexadecanoate by the enterocytes by the enterocytes (TTDCAFATPc)
   ATP [cytosol] + CoA [cytosol] + Tetradecanoate (n-C14:0) [extracellular space] => AMP [cytosol] + Diphosphate [cytosol] + Tetradecanoyl-CoA (n-C14:0CoA) [cytosol]
   MetaNetX MNXR104970

178. Transport of L-Tyrosine into the intestinal cells by ATB0 transporter (TYRATB0tc)
   Chloride [extracellular space] + 2 Sodium [extracellular space] + L-Tyrosine [extracellular space] => Chloride [cytosol] + 2 Sodium [cytosol] + L-Tyrosine [cytosol]
   MetaNetX MNXR104989